Curated chemical-gene interactions, Comparative Toxicogenomics Database
Organism: organism not stated

Interactions in context:
- CYP2D6 protein results in increased chemical synthesis of the compound (PMID 19755414)
- the compound binds to and results in increased activity of OPRM1 protein (PMID 16343768, 17595308)

Compound: Oxymorphone (MeSH D010111)
